Causal activity model. Organism: Homo sapiens.

1. protein serine/threonine kinase activity, enabled by RIPK3 [PMID 37884510]
   input: MLKL [PMID 37884510]
   occurs in: cytosol (part of endothelial cell) [PMID 22265413]
   part of: necroptotic signaling pathway [PMID 37884510]
   directly positively regulates (+) step 3 (MLKL wide pore channel activity) [PMID 37884510]
2. NAD+ poly-ADP-ribosyltransferase activity, enabled by PARP1 [PMID 40913147]
   input: MLKL [PMID 40913147]
   occurs in: cytosol (part of endothelial cell) [PMID 35460603]
   part of: positive regulation of necroptotic process [PMID 40913147]
   directly positively regulates (+) step 3 (MLKL wide pore channel activity) [PMID 40913147]
3. wide pore channel activity, enabled by MLKL [PMID 24703947]
   occurs in: plasma membrane (part of endothelial cell) [PMID 24703947]
   part of: execution phase of necroptosis [PMID 24703947]

Gene products: MLKL, PARP1, RIPK3

Model: MLKL poly-ADP-ribosylation by PARP1 in the endothelial niche triggers necroptosis (Human).